Text mining of the figure suggests these Homo sapiens genes: MTOR, BDNF, EPS8, RHOA, EIF4B, EIF4E

Caption: ProBDNF/p75NTR reverses the effects of BDNF/TrkB signaling, which activates the mTOR pathway to control actin remodeling and spine protein production, hence weakening dendritic spines [115]. Copyright: © 2015 by authors Autism Open Access
Paper: Phytochemicals Targeting BDNF Signaling for Treating Neurological Disorders. Alka Ashok Singh, et al. Brain Sci. 2025 Mar;15(3). PMC11939912, F3
Pathway figure: ProBDNF/p75NTR reverses the effects of BDNF/TrkB signaling, which activates the mTOR pathway to control actin remodeling and spine protein production, hence weakening dendritic spines [115]
